Organism: Leptothrix cholodnii (strain ATCC 51168 / LMG 8142 / SP-6) (Leptothrix discophora (strain SP-6))

Sub-pathway: D-alanine from L-alanine
Step 1 of 1: Alanine racemase, gene alr (Lcho_0920), UniProt B1Y2H6, EC 5.1.1.1
  L-alanine = D-alanine [RHEA:20249]
  Cofactors: pyridoxal 5'-phosphate
  Evidence for the pathway: by sequence model

Pathway: D-alanine biosynthesis (amino-acid biosynthesis) in Leptothrix cholodnii (strain ATCC 51168 / LMG 8142 / SP-6) (Leptothrix discophora (strain SP-6)).
